# FruR regulon

Organism: Bifidobacterium bifidum NCIMB 41171
Source: RegPrecise 3
Regulator type: Transcription factor
Size: 3 genes in 1 operons
Method: comparative genomics reconstruction; positions are relative to the first gene's start codon

Regulated operons:
- fruR-fruK-fruP. Site: TTTGATTAACAGTGTTAATATAT at -103 (score 7.2). Genes: fruR (BbifN4_010100002369): Transcriptional regulator of fructose utilization, ROK family; fruK (BbifN4_010100002364): Fructokinase (EC 2.7.1.4); fruP (BbifN4_010100002359): Predicted fructose transporter.

Biological process: Fructose utilization
Regulator family: ROK
Regulator locus tag: BbifN4_010100002369
Regulog: FruR - Bifidobacteriaceae
